acyl-lipid (11-3)-desaturase
Rhea reaction RHEA:46792

Enzyme classification: EC 1.14.19.4, acyl-lipid (11-3)-desaturase
Equation: an (11Z,14Z)-icosadienoyl-containing glycerolipid + 2 Fe(II)-[cytochrome b5] + O2 + 2 H(+) = an (8Z,11Z,14Z)-icosatrienoyl-containing glycerolipid + 2 Fe(III)-[cytochrome b5] + 2 H2O
Left side:
- an (11Z,14Z)-icosadienoyl-containing glycerolipid [(11Z,14Z)-icosadienoyl-containing glycerolipid]: CHEBI:88252; formula C20H35OR, charge 0; SMILES *C(=O)CCCCCCCCC/C=C\C/C=C\CCCCC
- O2 [dioxygen]: CHEBI:15379; formula O2, charge 0; SMILES O=O
- 2 x Fe(II)-[cytochrome b5]: GENERIC:10438; reactive part Fe(2+) (CHEBI:29033)
- 2 x H(+) [hydron]: CHEBI:15378; formula H, charge 1; SMILES [H+]
Right side:
- an (8Z,11Z,14Z)-icosatrienoyl-containing glycerolipid [(8Z,11Z,14Z)-icosatrienoyl-containing glycerolipid]: CHEBI:90076; formula C20H33OR, charge 0; SMILES *C(=O)CCCCCC/C=C\C/C=C\C/C=C\CCCCC
- 2 x Fe(III)-[cytochrome b5]: GENERIC:10439; reactive part Fe(3+) (CHEBI:29034)
- 2 x H2O [water]: CHEBI:15377; formula H2O, charge 0; SMILES O
Reaction SMILES (left to right): *C(=O)CCCCCCCCC/C=C\C/C=C\CCCCC.[Fe+2].[Fe+2].O=O.[H+].[H+]>>*C(=O)CCCCCC/C=C\C/C=C\C/C=C\CCCCC.[Fe+3].[Fe+3].[H]O[H].[H]O[H]
Status: approved, chemically balanced.
Gene Ontology function: GO:0102003 acyl-lipid (11-3)-desaturase activity
Cross-references: MetaCyc RXN-16099

Enzymes curated in Swiss-Prot (1 proteins, 1 organisms):
- Euglena gracilis: efd1, Delta(8)-fatty-acid desaturase (Q9SWQ9; physiological direction left-to-right; curator inference; PMID:10328826)

Literature: PMID:17291553, PMID:10328826
